Organism: Homo sapiens

Regulation collected from pathway and interaction resources:
ROCK1 (Rho-associated protein kinase 1) inhibits (majority of sources) or activates [this gene product] [HPRD, HPRD-phos, KEGG, Kinexus, PhosphoPoint, PhosphoSite, REACH, SIGNOR, Sparser, Wang, dbPTM, iPTMnet, phosphoELM; PMID 10601309, 11931630, 12220642, 12600888, 18077418, 18212344, 18669648, 18767875, 12563012, 9354661, 10579722, 11384979, 12359219, 12919947, 15814590, 15826939, 10926869, 19607793, 19997641, 26701920, 8662509, 11719507, 15723050, 17525332, 19701943]
RHOA (Transforming protein RhoA) acts on [this gene product] [HPRD, REACH; PMID 9354661, 11068043, 11509551, 12957877, 15823093, 17127075, 19059306, 19120700, 20727219, 21071747, 21890627, 21963716, 25168281, 26664257, 27037223, 27725371, 28074910, 28278256, 28827520, 28878690, 31138649, 34085177]
ROCK2 (Rho-associated protein kinase 2) inhibits [this gene product] [HPRD, PhosphoPoint, PhosphoSite, REACH, SIGNOR, Sparser, Wang, dbPTM, iPTMnet, phosphoELM; PMID 10601309, 11931630, 12220642, 12563012, 12600888, 11719507, 11739394, 12919947, 15003930, 15281089, 19997641, 21242007, 26701920, 27251065, 27927737, 28657365, 29955616, 33482876, 34085177, 11331307]
ILK (Scaffold protein ILK) inhibits (majority of sources) or activates [this gene product] [HPRD, HPRD-phos, Kinexus, PhosphoPoint, PhosphoSite, REACH, RLIMS-P, SIGNOR, Sparser, Wang, iPTMnet, phosphoELM; PMID 10601309, 11931630, 12220642, 12600888, 18077418, 18212344, 18669648, 18767875, 11384979, 12563012, 12919947, 15826939, 12030846, 24356468, 25168281]
DMPK (Myotonin-protein kinase) activates [this gene product] [HPRD, HPRD-phos, PhosphoPoint, PhosphoSite, SPIKE, Wang, iPTMnet, phosphoELM; PMID 10601309, 11931630, 12220642, 12600888, 18077418, 18212344, 18669648, 18767875, 11287000, 11384979, 12563012, 12919947, 16713569]
PRKCQ (Protein kinase C theta type) acts on [this gene product] [HPRD, PhosphoSite, iPTMnet; PMID 15226371, 15665056, 16038801, 16130142, 16421202, 17085525, 17110524, 17158339, 18648664, 19470783, 33802280]
NUAK1 (NUAK family SNF1-like kinase 1) inhibits [this gene product] [HPRD, PhosphoSite, REACH, RLIMS-P, SIGNOR, Sparser, dbPTM, iPTMnet, phosphoELM; PMID 22516431, 20354225, 24171924, 29106388, 30446640, 18088087, 18669648, 19367720, 19413330, 19690332]
CDK1 (Cyclin-dependent kinase 1) acts on [this gene product] [REACH, Sparser, dbPTM, iPTMnet; PMID 22641346, 24785407, 30105004, 31416392, 32900880, 33280275, 33597927, 18477460, 18669648]
NUAK2 (NUAK family SNF1-like kinase 2) inhibits [this gene product] [HINT, REACH, SIGNOR, Sparser; PMID 32707033, 33961781, 18023418, 21911917, 29106388, 30446657, 30622137]
DAPK3 (Death-associated protein kinase 3) inhibits [this gene product] [REACH, SIGNOR, SPIKE, Sparser; PMID 23345589, 24712327, 20130087, 11226254]
PRKG1 (cGMP-dependent protein kinase 1) inhibits (majority of sources) or activates [this gene product] [HPRD, KEGG, Kinexus, PhosphoPoint, RLIMS-P, SPIKE, Wang, iPTMnet; PMID 10567269, 10579722, 15194681, 19120700]
PAK1 (Serine/threonine-protein kinase PAK 1) acts on [this gene product] [Kinexus, Reactome, phosphoELM; PMID 10579722, 12359219, 15826939]
LATS1 (Serine/threonine-protein kinase LATS1) activates [this gene product] [REACH, RLIMS-P, SIGNOR, Sparser, iPTMnet; PMID 22641346, 23985307]
MAP3K3 (Mitogen-activated protein kinase kinase kinase 3) acts on [this gene product] [PhosphoPoint, SPIKE; PMID 14743216, 17145710]
PRKACA (cAMP-dependent protein kinase catalytic subunit alpha) acts on [this gene product] [Kinexus, iPTMnet; PMID 10579722, 15194681]
RIPK3 (Receptor-interacting serine/threonine-protein kinase 3) acts on [this gene product] [PhosphoPoint, SPIKE; PMID 14743216, 17145710]
ATM (Serine-protein kinase ATM) acts on [this gene product] [SPIKE; PMID 17525332]
CHEK1 (Serine/threonine-protein kinase Chk1) inhibits [this gene product] [REACH, SIGNOR; PMID 29262732]
PPP1R14A (Protein phosphatase 1 regulatory subunit 14A) inhibits [this gene product] [KEGG, REACH; PMID 22723981]
RAF1 (RAF proto-oncogene serine/threonine-protein kinase) inhibits [this gene product] [HPRD, PhosphoSite, SIGNOR, iPTMnet, phosphoELM; PMID 22225925]
Signalling regulators without a cited paper, each acts on [this gene product]: CDC42BPB [iPTMnet]
AR (Androgen receptor) regulates transcription of [this gene product] [HTRIdb; PMID 20610535]
FOXP3 (Forkhead box protein P3) regulates transcription of [this gene product] [HTRIdb; PMID 20554955]
hsa-miR-30b* targets the mRNA of [this gene product] [miRTarBase; PMID 31926547]
Phosphorylation at Ser20 by CHEK1 [REACH, SIGNOR; PMID 29262732]
Phosphorylation at Ser445 by NUAK1 [HPRD, PhosphoSite, REACH, RLIMS-P, SIGNOR, Sparser, dbPTM, phosphoELM; PMID 20354225, 24171924, 29106388, 30446640, 18088087, 18669648, 19367720, 19413330, 19690332]; LATS1 [REACH, RLIMS-P, SIGNOR, Sparser; PMID 22641346, 23985307]
Phosphorylation at Ser472 by NUAK1 [PhosphoSite, SIGNOR, dbPTM; PMID 20354225]
Phosphorylation at Ser473 by CDK1 [REACH, Sparser, dbPTM; PMID 22641346, 24785407, 30105004, 31416392, 32900880, 33280275, 33597927, 18477460, 18669648]; LATS1 [RLIMS-P, SIGNOR; PMID 22641346]
Phosphorylation at Thr500 by ILK [SIGNOR; PMID 12030846]
Phosphorylation at Ser695 by PRKG1 [KEA, RLIMS-P; PMID 15194681]; PRKACA [KEA; PMID 15194681]
Phosphorylation at Thr696 by ROCK1 [HPRD, KEA, PhosphoSite, REACH, SIGNOR, Sparser, dbPTM, phosphoELM; PMID 10601309, 11931630, 12220642, 12600888, 18077418, 18212344, 18669648, 18767875, 11384979, 12563012, 12919947, 15826939, 19607793, 19997641, 8662509, 11719507, 15723050, 17525332, 19701943]; ILK [HPRD, KEA, PhosphoSite, REACH, RLIMS-P, SIGNOR, Sparser, phosphoELM; PMID 10601309, 11931630, 12220642, 12600888, 18077418, 18212344, 18669648, 18767875, 11384979, 12563012, 12919947, 15826939, 12030846, 24356468, 25168281]; DMPK [HPRD, KEA, PhosphoSite, phosphoELM; PMID 10601309, 11931630, 12220642, 12600888, 18077418, 18212344, 18669648, 18767875, 11384979, 12563012, 12919947]; ROCK2 [HPRD, PhosphoSite, REACH, Sparser, phosphoELM; PMID 19997641, 21242007, 26701920, 27251065, 28657365, 33482876]; PAK1 [KEA, Reactome; PMID 15826939]; RAF1 [HPRD, PhosphoSite, phosphoELM]
Phosphorylation at Thr710 by ILK [SIGNOR; PMID 12030846]
Phosphorylation at Ser852 by ROCK2 [REACH, Sparser, dbPTM; PMID 21242007, 27251065, 11331307]; ROCK1 [KEA, PhosphoSite; PMID 10579722]; PRKG1 [KEA; PMID 10579722]; PRKACA [KEA; PMID 10579722]
Phosphorylation at Thr853 by ROCK2 [HPRD, KEA, PhosphoSite, REACH, SIGNOR, Sparser; PMID 10601309, 11931630, 12220642, 12563012, 12600888, 21242007, 26701920, 27251065, 27927737, 29955616, 34085177]; ROCK1 [HPRD, KEA, PhosphoSite, REACH, SIGNOR, Sparser; PMID 10601309, 12220642, 12563012, 15814590, 26701920]; PRKCQ [HPRD, PhosphoSite]
Phosphorylation at Ser854 by ROCK1 [KEA; PMID 10579722, 12359219]
Phosphorylation at Ser910 by NUAK1 [HPRD, PhosphoSite, SIGNOR, dbPTM, phosphoELM; PMID 20354225, 18088087, 19690332]
Binding partners, no direction known: ATXN10 [HINT, IntAct; PMID 16498633, 35271311, 32814053]; FYN [DOMINO, SPIKE; PMID 17474147]; IL16 [HPRD, InnateDB; PMID 12923170]; MPRIP [HINT, HPRD, SPIKE; PMID 14506264, 15545284, 16243315, 14743216]; PPP1CB [HINT, IntAct, SPIKE, Wang; PMID 15164081, 17353931, 26496610, 28330616, 29262732, 17145710]; YWHAB [NetPath, SPIKE; PMID 18094049]

Intercellular roles and location: intracellular
NetPath pathways: Epidermal growth factor receptor (EGFR); Thymic stromal lymphopoietin (TSLP); Tumor necrosis factor (TNF) alpha

Target: PPP1R12A
Identifier: O14974
Protein name: Protein phosphatase 1 regulatory subunit 12A